TCAP (Homo sapiens): relations recorded in PhosphoSitePlus

TCAP has its phosphorylation controlled by CAMK2A [PMID 18452278, 19764811, 22673903, 24280220, 27251275, 32937135]; GSK3B [PMID 18452278, 19764811, 22673903, 24280220, 27251275, 32937135]; PRKD1 [PMID 18452278, 19764811, 22673903, 24280220, 27251275, 32937135].
TCAP has its state changed by CAMK2A [PMID 1309948, 2457808, 2844759, 5961668, 6218823, 8107964 and 56 more].